One subsystem of iEC1364_W, a genome-scale metabolic model of Escherichia coli W: 1 reaction and 2 genes.
The model file names no subsystems; reactions are grouped by the subsystem or pathway that their identifiers have in BiGG, VMH, KEGG or MetaCyc, so a group may be only a fragment of its pathway.

1. HCO3 equilibration reaction, EC 4.2.1.1
   CO2 + H2O <-> H+ + Bicarbonate  (cytosol)
   Genes: can [ECW_m0123] or cynT [ECW_m0417]
   Rhea 10749, 10748; KEGG R10092, R00132; MetaNetX MNXR100482

Genes: can, cynT

Subsystem: Butanoate metabolism